Organism: Mus musculus
Source: PhosphoSitePlus kinase-substrate dataset
Notation: residue and position, then seven residues on each side, with modifiable residues in lower case

Substrates (2):
- Rps6kb1 (ribosomal protein S6 kinase B1): T412 NQVFLGFtYVAPSVL in Pkinase_C (in vivo, human kinase)
- Akt1 (Akt serine/threonine kinase 1): S473 RPHFPQFsysAsGtA in Pkinase_C (in vivo, human kinase)

Kinase: Pik3c2a (phosphatidylinositol-4-phosphate 3-kinase catalytic subunit type 2 alpha)
